Source: MetaCyc pathway diagram

Processes:
1. cellulose => cellotetraose
2. cellotetraose + 3 H2O => 4 D-glucopyranose

Pathway name: cellulose degradation I (cellulosome)

Identifier: PWY-6805
